MNXR134314: Shikimate:NADP+ 5-oxidoreductase

Reaction: 5-Dehydroshikimate (MNXM114461) + NADPH (MNXM738702) = NADP(+) (MNXM5) + shikimate (MNXM602)
Mass and charge balanced.
Compounds:
- 5-Dehydroshikimate (MNXM114461; keggC:C02652), C7H8O5, charge 0, SMILES O=C(O)C1=C[C@@H](O)[C@@H](O)C(=O)C1
- NADPH (MNXM738702; chebi:57783), C21H26N7O17P3, charge -4, SMILES NC(=O)C1=CN([C@@H]2O[C@H](COP(=O)([O-])OP(=O)([O-])OC[C@H]3O[C@@H](N4C=NC5=C4N=CN=C5N)[C@H](OP(=O)([O-])[O-])[C@@H]3O)[C@@H](O)[C@H]2O)C=CC1
- NADP(+) (MNXM5; chebi:58349), C21H25N7O17P3, charge -3, SMILES NC(=O)C1=CC=C[N+]([C@@H]2O[C@H](COP(=O)([O-])OP(=O)([O-])OC[C@H]3O[C@@H](N4C=NC5=C4N=CN=C5N)[C@H](OP(=O)([O-])[O-])[C@@H]3O)[C@@H](O)[C@H]2O)=C1
- shikimate (MNXM602; chebi:36208), C7H9O5, charge -1, SMILES O=C([O-])C1=C[C@@H](O)[C@@H](O)[C@H](O)C1
EC numbers: 1.1.1.25 (shikimate dehydrogenase (NADP(+)))

The same reaction in each source database:
- ModelSEED rxn01741 (Shikimate:NADP+ 5-oxidoreductase; rll_57; shikimate 5-dehydrogenase): NADP + Shikimate = NADPH + H+ + 5-Dehydroshikimate
